Organism: Homo sapiens
Category: Metabolite Pathway / Metabolic

## Compounds and other labels in the diagram
Amino acids; Protein

Pathway: Antihemophilic factor (recombinant), PEGylated Drug Metabolism (SMP0128140)